GCSH (Homo sapiens): relations recorded in Recon X
The pairs below are inferred automatically from reactions and complexes. Any citations are for those, not for the pair itself.

GCSH catalyses a step that follows the step catalysed by AGXT2 [PMID 9038835, 9783918, 15240345, 15355973]; BCKDHB [PMID 2699399, 9665099, 15355973]; ENTPD1 [PMID 7592562, 15355973]; ENTPD3 [PMID 7592562, 15355973]; ENTPD8 [PMID 7592562, 15355973]; ETNPPL [PMID 9038835, 9783918, 15240345, 15355973]; GCAT [PMID 10712613, 15355973]; GLYAT [PMID 657530, 3707752, 10079066, 10903396, 11406611, 15355973]; MTHFD1 [PMID 12937168, 15355973]; MTHFD1L [PMID 12937168, 15355973]; PIPOX [PMID 10444331, 15355973]; SARDH [PMID 10444331, 15355973]; SCD [PMID 8076640, 9620315, 15355973]; SCD5 [PMID 8076640, 9620315, 15355973]; SHMT2 [PMID 627563, 8505317, 8611185, 9038835, 15355973]; SLC27A5 [PMID 10676873, 15355973].
GCSH catalyses a step that precedes the step catalysed by ALAS1 [PMID 2263504, 15355973]; ALAS2 [PMID 2263504, 15355973]; BCKDHB [PMID 2699399, 9665099, 15355973]; COASY [PMID 175068, 2893372, 3886433, 4347313, 7248316, 15355973 and 1 more]; CPS1 [PMID 10347186, 12853138, 15355973]; ENTPD1 [PMID 7592562, 15355973]; ENTPD3 [PMID 7592562, 15355973]; ENTPD8 [PMID 7592562, 15355973]; GCAT [PMID 2263504, 10712613, 15355973]; GLUD2 [PMID 3368458, 12324473, 15355973]; GLYAT [PMID 657530, 3707752, 10079066, 10903396, 11406611, 15355973]; HIBCH [PMID 3888072, 15355973]; MTHFD1 [PMID 8218174, 12937168, 15355973]; MTHFD1L [PMID 8218174, 12937168, 15355973]; MTHFD2 [PMID 8218174, 12937168, 15355973]; SCD [PMID 8076640, 9620315, 15355973]; SCD5 [PMID 8076640, 9620315, 15355973]; SHMT2 [PMID 8505317, 8611185, 9038835, 15355973]; SLC27A5 [PMID 10676873, 15355973].
GCSH controls consumption of (6S)-5,6,7,8-tetrahydrofolate(2-) [PMID 15355973]; S(8)-aminomethyldihydrolipoylprotein [PMID 15355973]; dihydrolipoamide [PMID 15355973]; dihydrolipoylprotein [PMID 15355973]; glycine [PMID 15355973]; lipoamide [PMID 15355973]; lipoylprotein [PMID 15355973].
GCSH controls production of (6R)-5,10-methylenetetrahydrofolate(2-) [PMID 15355973]; S(8)-aminomethyldihydrolipoylprotein [PMID 15355973]; ammonium [PMID 15355973]; dihydrolipoamide [PMID 15355973]; dihydrolipoylprotein [PMID 15355973]; glycine [PMID 15355973]; lipoamide [PMID 15355973]; lipoylprotein [PMID 15355973].
GCSH is in a complex with AMT; DLD; GLDC.